MNXR197957: acyl-CoA:16-epivellosimine O-acetyltransferase (cyclizing)

Reaction: acetyl-CoA + 16-epivellosimine = vinorine + CoA
Mass and charge balanced.
Compounds:
- acetyl-CoA (MNXM1104266; chebi:57288), C23H34N7O17P3S, charge -4, SMILES CC(=O)SCCNC(=O)CCNC(=O)[C@H](O)C(C)(C)COP(=O)([O-])OP(=O)([O-])OC[C@H]1O[C@@H](N2C=NC3=C2N=CN=C3N)[C@H](O)[C@@H]1OP(=O)([O-])[O-]
- 16-epivellosimine (MNXM732388; metacycM:16-EPIVELLOSIMINE), C19H20N2O, charge 0, SMILES C/C=C1/CN2C3CC4=C(NC5=CC=CC=C54)[C@@H]2C[C@H]1[C@@H]3C=O
- vinorine (MNXM1371436; chebi:16791), C21H22N2O2, charge 0, SMILES C/C=C1/CN2C3C[C@@H]1C1[C@@H](OC(C)=O)[C@@]4(C[C@@H]12)C3=NC1=C4C=CC=C1
- CoA (MNXM727276; chebi:57287), C21H32N7O16P3S, charge -4, SMILES CC(C)(COP(=O)([O-])OP(=O)([O-])OC[C@H]1O[C@@H](N2C=NC3=C2N=CN=C3N)[C@H](O)[C@@H]1OP(=O)([O-])[O-])[C@@H](O)C(=O)NCCC(=O)NCCS
EC numbers: 2.3.1.160 (vinorine synthase)

The same reaction in each source database:
- ModelSEED rxn04106 (acyl-CoA:16-epivellosimine O-acetyltransferase (cyclizing); R05876; vinorine synthase): Acetyl-CoA + 16-Epivellosimine = CoA + Vinorine
